Curated chemical-gene interactions, Comparative Toxicogenomics Database (part 18 of 110)
Organism: Homo sapiens

- [NOG protein co-treated with Phenylmercuric Acetate co-treated with the compound co-treated with 4-(5-benzo(1,3)dioxol-5-yl-4-pyridin-2-yl-1H-imidazol-2-yl)benzamide] results in decreased expression of CHST6 mRNA (PMID 27188386)
- [NOG protein co-treated with Valproic Acid co-treated with the compound co-treated with 4-(5-benzo(1,3)dioxol-5-yl-4-pyridin-2-yl-1H-imidazol-2-yl)benzamide] results in increased expression of CHST6 mRNA (PMID 27188386)
- [NOG protein co-treated with entinostat co-treated with the compound co-treated with 4-(5-benzo(1,3)dioxol-5-yl-4-pyridin-2-yl-1H-imidazol-2-yl)benzamide] results in increased expression of CHST9 mRNA (PMID 27188386)
- [NOG protein co-treated with Phenylmercuric Acetate co-treated with the compound co-treated with 4-(5-benzo(1,3)dioxol-5-yl-4-pyridin-2-yl-1H-imidazol-2-yl)benzamide] results in increased expression of CHST9 mRNA (PMID 27188386)
- [NOG protein co-treated with Valproic Acid co-treated with the compound co-treated with 4-(5-benzo(1,3)dioxol-5-yl-4-pyridin-2-yl-1H-imidazol-2-yl)benzamide] results in increased expression of CHST9 mRNA (PMID 27188386)
- [NOG protein co-treated with Vorinostat co-treated with the compound co-treated with 4-(5-benzo(1,3)dioxol-5-yl-4-pyridin-2-yl-1H-imidazol-2-yl)benzamide] results in increased expression of CHST9 mRNA (PMID 27188386)
- [NOG protein co-treated with Panobinostat co-treated with the compound co-treated with 4-(5-benzo(1,3)dioxol-5-yl-4-pyridin-2-yl-1H-imidazol-2-yl)benzamide] results in increased expression of CHSY1 mRNA (PMID 27188386)
- [NOG protein co-treated with trichostatin A co-treated with the compound co-treated with 4-(5-benzo(1,3)dioxol-5-yl-4-pyridin-2-yl-1H-imidazol-2-yl)benzamide] results in increased expression of CHSY1 mRNA (PMID 27188386)
- [NOG protein co-treated with Valproic Acid co-treated with the compound co-treated with 4-(5-benzo(1,3)dioxol-5-yl-4-pyridin-2-yl-1H-imidazol-2-yl)benzamide] results in increased expression of CHSY1 mRNA (PMID 27188386)
- [NOG protein co-treated with Valproic Acid co-treated with the compound co-treated with 4-(5-benzo(1,3)dioxol-5-yl-4-pyridin-2-yl-1H-imidazol-2-yl)benzamide] results in increased expression of CHSY3 mRNA (PMID 27188386)
- [NOG protein co-treated with Valproic Acid co-treated with the compound co-treated with 4-(5-benzo(1,3)dioxol-5-yl-4-pyridin-2-yl-1H-imidazol-2-yl)benzamide] results in decreased expression of CIART mRNA (PMID 27188386)
- [NOG protein co-treated with p-Chloromercuribenzoic Acid co-treated with the compound co-treated with 4-(5-benzo(1,3)dioxol-5-yl-4-pyridin-2-yl-1H-imidazol-2-yl)benzamide] results in decreased expression of CIB1 mRNA (PMID 27188386)
- [NOG protein co-treated with Valproic Acid co-treated with the compound co-treated with 4-(5-benzo(1,3)dioxol-5-yl-4-pyridin-2-yl-1H-imidazol-2-yl)benzamide] results in increased expression of CIB1 mRNA (PMID 27188386)
- [NOG protein co-treated with Phenylmercuric Acetate co-treated with the compound co-treated with 4-(5-benzo(1,3)dioxol-5-yl-4-pyridin-2-yl-1H-imidazol-2-yl)benzamide] results in decreased expression of CILP2 mRNA (PMID 27188386)
- [NOG protein co-treated with mercuric bromide co-treated with the compound co-treated with 4-(5-benzo(1,3)dioxol-5-yl-4-pyridin-2-yl-1H-imidazol-2-yl)benzamide] results in decreased expression of CIMAP1B mRNA (PMID 27188386)
- [NOG protein co-treated with p-Chloromercuribenzoic Acid co-treated with the compound co-treated with 4-(5-benzo(1,3)dioxol-5-yl-4-pyridin-2-yl-1H-imidazol-2-yl)benzamide] results in decreased expression of CIMAP1B mRNA (PMID 27188386)
- [NOG protein co-treated with Phenylmercuric Acetate co-treated with the compound co-treated with 4-(5-benzo(1,3)dioxol-5-yl-4-pyridin-2-yl-1H-imidazol-2-yl)benzamide] results in decreased expression of CIMAP1B mRNA (PMID 27188386)
- [NOG protein co-treated with belinostat co-treated with the compound co-treated with 4-(5-benzo(1,3)dioxol-5-yl-4-pyridin-2-yl-1H-imidazol-2-yl)benzamide] results in increased expression of CIMAP3 mRNA (PMID 27188386)
- [NOG protein co-treated with entinostat co-treated with the compound co-treated with 4-(5-benzo(1,3)dioxol-5-yl-4-pyridin-2-yl-1H-imidazol-2-yl)benzamide] results in increased expression of CIMAP3 mRNA (PMID 27188386)
- [NOG protein co-treated with mercuric bromide co-treated with the compound co-treated with 4-(5-benzo(1,3)dioxol-5-yl-4-pyridin-2-yl-1H-imidazol-2-yl)benzamide] results in increased expression of CIMAP3 mRNA (PMID 27188386)
- [NOG protein co-treated with Panobinostat co-treated with the compound co-treated with 4-(5-benzo(1,3)dioxol-5-yl-4-pyridin-2-yl-1H-imidazol-2-yl)benzamide] results in increased expression of CIMAP3 mRNA (PMID 27188386)
- [NOG protein co-treated with Phenylmercuric Acetate co-treated with the compound co-treated with 4-(5-benzo(1,3)dioxol-5-yl-4-pyridin-2-yl-1H-imidazol-2-yl)benzamide] results in increased expression of CIMAP3 mRNA (PMID 27188386)
- [NOG protein co-treated with Valproic Acid co-treated with the compound co-treated with 4-(5-benzo(1,3)dioxol-5-yl-4-pyridin-2-yl-1H-imidazol-2-yl)benzamide] results in increased expression of CIMAP3 mRNA (PMID 27188386)
- [NOG protein co-treated with Vorinostat co-treated with the compound co-treated with 4-(5-benzo(1,3)dioxol-5-yl-4-pyridin-2-yl-1H-imidazol-2-yl)benzamide] results in increased expression of CIMAP3 mRNA (PMID 27188386)
- [NOG protein co-treated with Valproic Acid co-treated with the compound co-treated with 4-(5-benzo(1,3)dioxol-5-yl-4-pyridin-2-yl-1H-imidazol-2-yl)benzamide] results in decreased expression of CIMIP2B mRNA (PMID 27188386)
- [NOG protein co-treated with Valproic Acid co-treated with the compound co-treated with 4-(5-benzo(1,3)dioxol-5-yl-4-pyridin-2-yl-1H-imidazol-2-yl)benzamide] results in decreased expression of CIRBP mRNA (PMID 27188386)
- [NOG protein co-treated with Valproic Acid co-treated with the compound co-treated with 4-(5-benzo(1,3)dioxol-5-yl-4-pyridin-2-yl-1H-imidazol-2-yl)benzamide] results in increased expression of CISD1 mRNA (PMID 27188386)
- [NOG protein co-treated with Phenylmercuric Acetate co-treated with the compound co-treated with 4-(5-benzo(1,3)dioxol-5-yl-4-pyridin-2-yl-1H-imidazol-2-yl)benzamide] results in decreased expression of CIT mRNA (PMID 27188386)
- [NOG protein co-treated with Valproic Acid co-treated with the compound co-treated with 4-(5-benzo(1,3)dioxol-5-yl-4-pyridin-2-yl-1H-imidazol-2-yl)benzamide] results in decreased expression of CIT mRNA (PMID 27188386)
- [NOG protein co-treated with entinostat co-treated with the compound co-treated with 4-(5-benzo(1,3)dioxol-5-yl-4-pyridin-2-yl-1H-imidazol-2-yl)benzamide] results in increased expression of CITED2 mRNA (PMID 27188386)
- [NOG protein co-treated with methylmercuric chloride co-treated with the compound co-treated with 4-(5-benzo(1,3)dioxol-5-yl-4-pyridin-2-yl-1H-imidazol-2-yl)benzamide] results in increased expression of CITED2 mRNA (PMID 27188386)
- [NOG protein co-treated with Panobinostat co-treated with the compound co-treated with 4-(5-benzo(1,3)dioxol-5-yl-4-pyridin-2-yl-1H-imidazol-2-yl)benzamide] results in increased expression of CITED2 mRNA (PMID 27188386)
- [NOG protein co-treated with Phenylmercuric Acetate co-treated with the compound co-treated with 4-(5-benzo(1,3)dioxol-5-yl-4-pyridin-2-yl-1H-imidazol-2-yl)benzamide] results in decreased expression of CKAP2 mRNA (PMID 27188386)
- [NOG protein co-treated with Valproic Acid co-treated with the compound co-treated with 4-(5-benzo(1,3)dioxol-5-yl-4-pyridin-2-yl-1H-imidazol-2-yl)benzamide] results in decreased expression of CKAP2 mRNA (PMID 27188386)
- [NOG protein co-treated with trichostatin A co-treated with the compound co-treated with 4-(5-benzo(1,3)dioxol-5-yl-4-pyridin-2-yl-1H-imidazol-2-yl)benzamide] results in decreased expression of CKB mRNA (PMID 27188386)
- [NOG protein co-treated with Phenylmercuric Acetate co-treated with the compound co-treated with 4-(5-benzo(1,3)dioxol-5-yl-4-pyridin-2-yl-1H-imidazol-2-yl)benzamide] results in decreased expression of CKMT2-AS1 mRNA (PMID 27188386)
- [NOG protein co-treated with Phenylmercuric Acetate co-treated with the compound co-treated with 4-(5-benzo(1,3)dioxol-5-yl-4-pyridin-2-yl-1H-imidazol-2-yl)benzamide] results in decreased expression of CLASP2 mRNA (PMID 27188386)
- [NOG protein co-treated with trichostatin A co-treated with the compound co-treated with 4-(5-benzo(1,3)dioxol-5-yl-4-pyridin-2-yl-1H-imidazol-2-yl)benzamide] results in increased expression of CLASP2 mRNA (PMID 27188386)
- [NOG protein co-treated with trichostatin A co-treated with the compound co-treated with 4-(5-benzo(1,3)dioxol-5-yl-4-pyridin-2-yl-1H-imidazol-2-yl)benzamide] results in decreased expression of CLCN3 mRNA (PMID 27188386)
- [NOG protein co-treated with trichostatin A co-treated with the compound co-treated with 4-(5-benzo(1,3)dioxol-5-yl-4-pyridin-2-yl-1H-imidazol-2-yl)benzamide] results in increased expression of CLCN5 mRNA (PMID 27188386)
- [NOG protein co-treated with Valproic Acid co-treated with the compound co-treated with 4-(5-benzo(1,3)dioxol-5-yl-4-pyridin-2-yl-1H-imidazol-2-yl)benzamide] results in increased expression of CLCN5 mRNA (PMID 27188386)
- [NOG protein co-treated with Vorinostat co-treated with the compound co-treated with 4-(5-benzo(1,3)dioxol-5-yl-4-pyridin-2-yl-1H-imidazol-2-yl)benzamide] results in increased expression of CLCN5 mRNA (PMID 27188386)
- [NOG protein co-treated with Phenylmercuric Acetate co-treated with the compound co-treated with 4-(5-benzo(1,3)dioxol-5-yl-4-pyridin-2-yl-1H-imidazol-2-yl)benzamide] results in increased expression of CLDN1 mRNA (PMID 27188386)
- [NOG protein co-treated with Valproic Acid co-treated with the compound co-treated with 4-(5-benzo(1,3)dioxol-5-yl-4-pyridin-2-yl-1H-imidazol-2-yl)benzamide] results in increased expression of CLDN10 mRNA (PMID 27188386)
- [NOG protein co-treated with mercuric bromide co-treated with the compound co-treated with 4-(5-benzo(1,3)dioxol-5-yl-4-pyridin-2-yl-1H-imidazol-2-yl)benzamide] results in increased expression of CLDN11 mRNA (PMID 27188386)
- [NOG protein co-treated with Phenylmercuric Acetate co-treated with the compound co-treated with 4-(5-benzo(1,3)dioxol-5-yl-4-pyridin-2-yl-1H-imidazol-2-yl)benzamide] results in increased expression of CLDN11 mRNA (PMID 27188386)
- [NOG protein co-treated with Valproic Acid co-treated with the compound co-treated with 4-(5-benzo(1,3)dioxol-5-yl-4-pyridin-2-yl-1H-imidazol-2-yl)benzamide] results in increased expression of CLDN11 mRNA (PMID 27188386)
- [NOG protein co-treated with mercuric bromide co-treated with the compound co-treated with 4-(5-benzo(1,3)dioxol-5-yl-4-pyridin-2-yl-1H-imidazol-2-yl)benzamide] results in increased expression of CLDN18 mRNA (PMID 27188386)
- [NOG protein co-treated with Phenylmercuric Acetate co-treated with the compound co-treated with 4-(5-benzo(1,3)dioxol-5-yl-4-pyridin-2-yl-1H-imidazol-2-yl)benzamide] results in increased expression of CLDN18 mRNA (PMID 27188386)
- [NOG protein co-treated with entinostat co-treated with the compound co-treated with 4-(5-benzo(1,3)dioxol-5-yl-4-pyridin-2-yl-1H-imidazol-2-yl)benzamide] results in increased expression of CLDN23 mRNA (PMID 27188386)
- [NOG protein co-treated with Panobinostat co-treated with the compound co-treated with 4-(5-benzo(1,3)dioxol-5-yl-4-pyridin-2-yl-1H-imidazol-2-yl)benzamide] results in increased expression of CLDN23 mRNA (PMID 27188386)
- [NOG protein co-treated with Phenylmercuric Acetate co-treated with the compound co-treated with 4-(5-benzo(1,3)dioxol-5-yl-4-pyridin-2-yl-1H-imidazol-2-yl)benzamide] results in increased expression of CLDN23 mRNA (PMID 27188386)
- [NOG protein co-treated with trichostatin A co-treated with the compound co-treated with 4-(5-benzo(1,3)dioxol-5-yl-4-pyridin-2-yl-1H-imidazol-2-yl)benzamide] results in increased expression of CLDN23 mRNA (PMID 27188386)
- [NOG protein co-treated with Valproic Acid co-treated with the compound co-treated with 4-(5-benzo(1,3)dioxol-5-yl-4-pyridin-2-yl-1H-imidazol-2-yl)benzamide] results in increased expression of CLDN23 mRNA (PMID 27188386)
- [NOG protein co-treated with mercuric bromide co-treated with the compound co-treated with 4-(5-benzo(1,3)dioxol-5-yl-4-pyridin-2-yl-1H-imidazol-2-yl)benzamide] results in increased expression of CLDN4 mRNA (PMID 27188386)
- [NOG protein co-treated with Panobinostat co-treated with the compound co-treated with 4-(5-benzo(1,3)dioxol-5-yl-4-pyridin-2-yl-1H-imidazol-2-yl)benzamide] results in increased expression of CLDN4 mRNA (PMID 27188386)
- [NOG protein co-treated with Phenylmercuric Acetate co-treated with the compound co-treated with 4-(5-benzo(1,3)dioxol-5-yl-4-pyridin-2-yl-1H-imidazol-2-yl)benzamide] results in increased expression of CLDN4 mRNA (PMID 27188386)
- [NOG protein co-treated with trichostatin A co-treated with the compound co-treated with 4-(5-benzo(1,3)dioxol-5-yl-4-pyridin-2-yl-1H-imidazol-2-yl)benzamide] results in increased expression of CLDN4 mRNA (PMID 27188386)
- [NOG protein co-treated with Valproic Acid co-treated with the compound co-treated with 4-(5-benzo(1,3)dioxol-5-yl-4-pyridin-2-yl-1H-imidazol-2-yl)benzamide] results in increased expression of CLDN4 mRNA (PMID 27188386)
- [NOG protein co-treated with Vorinostat co-treated with the compound co-treated with 4-(5-benzo(1,3)dioxol-5-yl-4-pyridin-2-yl-1H-imidazol-2-yl)benzamide] results in increased expression of CLDN4 mRNA (PMID 27188386)
- [NOG protein co-treated with entinostat co-treated with the compound co-treated with 4-(5-benzo(1,3)dioxol-5-yl-4-pyridin-2-yl-1H-imidazol-2-yl)benzamide] results in increased expression of CLDN6 mRNA (PMID 27188386)
- [NOG protein co-treated with methylmercuric chloride co-treated with the compound co-treated with 4-(5-benzo(1,3)dioxol-5-yl-4-pyridin-2-yl-1H-imidazol-2-yl)benzamide] results in increased expression of CLDN6 mRNA (PMID 27188386)
- [NOG protein co-treated with Panobinostat co-treated with the compound co-treated with 4-(5-benzo(1,3)dioxol-5-yl-4-pyridin-2-yl-1H-imidazol-2-yl)benzamide] results in increased expression of CLDN6 mRNA (PMID 27188386)
- [NOG protein co-treated with Phenylmercuric Acetate co-treated with the compound co-treated with 4-(5-benzo(1,3)dioxol-5-yl-4-pyridin-2-yl-1H-imidazol-2-yl)benzamide] results in increased expression of CLDN6 mRNA (PMID 27188386)
- [NOG protein co-treated with trichostatin A co-treated with the compound co-treated with 4-(5-benzo(1,3)dioxol-5-yl-4-pyridin-2-yl-1H-imidazol-2-yl)benzamide] results in increased expression of CLDN6 mRNA (PMID 27188386)
- [NOG protein co-treated with Valproic Acid co-treated with the compound co-treated with 4-(5-benzo(1,3)dioxol-5-yl-4-pyridin-2-yl-1H-imidazol-2-yl)benzamide] results in increased expression of CLDN6 mRNA (PMID 27188386)
- [NOG protein co-treated with belinostat co-treated with the compound co-treated with 4-(5-benzo(1,3)dioxol-5-yl-4-pyridin-2-yl-1H-imidazol-2-yl)benzamide] results in increased expression of CLDN7 mRNA (PMID 27188386)
- [NOG protein co-treated with entinostat co-treated with the compound co-treated with 4-(5-benzo(1,3)dioxol-5-yl-4-pyridin-2-yl-1H-imidazol-2-yl)benzamide] results in increased expression of CLDN7 mRNA (PMID 27188386)
- [NOG protein co-treated with mercuric bromide co-treated with the compound co-treated with 4-(5-benzo(1,3)dioxol-5-yl-4-pyridin-2-yl-1H-imidazol-2-yl)benzamide] results in increased expression of CLDN7 mRNA (PMID 27188386)
- [NOG protein co-treated with Panobinostat co-treated with the compound co-treated with 4-(5-benzo(1,3)dioxol-5-yl-4-pyridin-2-yl-1H-imidazol-2-yl)benzamide] results in increased expression of CLDN7 mRNA (PMID 27188386)
- [NOG protein co-treated with Phenylmercuric Acetate co-treated with the compound co-treated with 4-(5-benzo(1,3)dioxol-5-yl-4-pyridin-2-yl-1H-imidazol-2-yl)benzamide] results in increased expression of CLDN7 mRNA (PMID 27188386)
- [NOG protein co-treated with trichostatin A co-treated with the compound co-treated with 4-(5-benzo(1,3)dioxol-5-yl-4-pyridin-2-yl-1H-imidazol-2-yl)benzamide] results in increased expression of CLDN7 mRNA (PMID 27188386)
- [NOG protein co-treated with Valproic Acid co-treated with the compound co-treated with 4-(5-benzo(1,3)dioxol-5-yl-4-pyridin-2-yl-1H-imidazol-2-yl)benzamide] results in increased expression of CLDN7 mRNA (PMID 27188386)
- [NOG protein co-treated with Vorinostat co-treated with the compound co-treated with 4-(5-benzo(1,3)dioxol-5-yl-4-pyridin-2-yl-1H-imidazol-2-yl)benzamide] results in increased expression of CLDN7 mRNA (PMID 27188386)
- [NOG protein co-treated with trichostatin A co-treated with the compound co-treated with 4-(5-benzo(1,3)dioxol-5-yl-4-pyridin-2-yl-1H-imidazol-2-yl)benzamide] results in increased expression of CLEC11A mRNA (PMID 27188386)
- [NOG protein co-treated with Valproic Acid co-treated with the compound co-treated with 4-(5-benzo(1,3)dioxol-5-yl-4-pyridin-2-yl-1H-imidazol-2-yl)benzamide] results in increased expression of CLEC11A mRNA (PMID 27188386)
- [NOG protein co-treated with entinostat co-treated with the compound co-treated with 4-(5-benzo(1,3)dioxol-5-yl-4-pyridin-2-yl-1H-imidazol-2-yl)benzamide] results in decreased expression of CLEC18A mRNA (PMID 27188386)
- [NOG protein co-treated with mercuric bromide co-treated with the compound co-treated with 4-(5-benzo(1,3)dioxol-5-yl-4-pyridin-2-yl-1H-imidazol-2-yl)benzamide] results in decreased expression of CLEC18A mRNA (PMID 27188386)
- [NOG protein co-treated with Valproic Acid co-treated with the compound co-treated with 4-(5-benzo(1,3)dioxol-5-yl-4-pyridin-2-yl-1H-imidazol-2-yl)benzamide] results in decreased expression of CLEC18A mRNA (PMID 27188386)
- [NOG protein co-treated with Panobinostat co-treated with the compound co-treated with 4-(5-benzo(1,3)dioxol-5-yl-4-pyridin-2-yl-1H-imidazol-2-yl)benzamide] results in decreased expression of CLGN mRNA (PMID 27188386)
- [NOG protein co-treated with Phenylmercuric Acetate co-treated with the compound co-treated with 4-(5-benzo(1,3)dioxol-5-yl-4-pyridin-2-yl-1H-imidazol-2-yl)benzamide] results in decreased expression of CLGN mRNA (PMID 27188386)
- [NOG protein co-treated with trichostatin A co-treated with the compound co-treated with 4-(5-benzo(1,3)dioxol-5-yl-4-pyridin-2-yl-1H-imidazol-2-yl)benzamide] results in decreased expression of CLGN mRNA (PMID 27188386)
- [NOG protein co-treated with Vorinostat co-treated with the compound co-treated with 4-(5-benzo(1,3)dioxol-5-yl-4-pyridin-2-yl-1H-imidazol-2-yl)benzamide] results in decreased expression of CLGN mRNA (PMID 27188386)
- [NOG protein co-treated with entinostat co-treated with the compound co-treated with 4-(5-benzo(1,3)dioxol-5-yl-4-pyridin-2-yl-1H-imidazol-2-yl)benzamide] results in increased expression of CLIC4 mRNA (PMID 27188386)
- [NOG protein co-treated with Valproic Acid co-treated with the compound co-treated with 4-(5-benzo(1,3)dioxol-5-yl-4-pyridin-2-yl-1H-imidazol-2-yl)benzamide] results in increased expression of CLIC4 mRNA (PMID 27188386)
- [NOG protein co-treated with Valproic Acid co-treated with the compound co-treated with 4-(5-benzo(1,3)dioxol-5-yl-4-pyridin-2-yl-1H-imidazol-2-yl)benzamide] results in increased expression of CLIC5 mRNA (PMID 27188386)
- [NOG protein co-treated with entinostat co-treated with the compound co-treated with 4-(5-benzo(1,3)dioxol-5-yl-4-pyridin-2-yl-1H-imidazol-2-yl)benzamide] results in increased expression of CLIC6 mRNA (PMID 27188386)
- [NOG protein co-treated with methylmercuric chloride co-treated with the compound co-treated with 4-(5-benzo(1,3)dioxol-5-yl-4-pyridin-2-yl-1H-imidazol-2-yl)benzamide] results in increased expression of CLIC6 mRNA (PMID 27188386)
- [NOG protein co-treated with Panobinostat co-treated with the compound co-treated with 4-(5-benzo(1,3)dioxol-5-yl-4-pyridin-2-yl-1H-imidazol-2-yl)benzamide] results in increased expression of CLIC6 mRNA (PMID 27188386)
- [NOG protein co-treated with Phenylmercuric Acetate co-treated with the compound co-treated with 4-(5-benzo(1,3)dioxol-5-yl-4-pyridin-2-yl-1H-imidazol-2-yl)benzamide] results in increased expression of CLIC6 mRNA (PMID 27188386)
- [NOG protein co-treated with trichostatin A co-treated with the compound co-treated with 4-(5-benzo(1,3)dioxol-5-yl-4-pyridin-2-yl-1H-imidazol-2-yl)benzamide] results in increased expression of CLIC6 mRNA (PMID 27188386)
- [NOG protein co-treated with Valproic Acid co-treated with the compound co-treated with 4-(5-benzo(1,3)dioxol-5-yl-4-pyridin-2-yl-1H-imidazol-2-yl)benzamide] results in increased expression of CLIC6 mRNA (PMID 27188386)
- [NOG protein co-treated with trichostatin A co-treated with the compound co-treated with 4-(5-benzo(1,3)dioxol-5-yl-4-pyridin-2-yl-1H-imidazol-2-yl)benzamide] results in decreased expression of CLIP1 mRNA (PMID 27188386)
- [NOG protein co-treated with Valproic Acid co-treated with the compound co-treated with 4-(5-benzo(1,3)dioxol-5-yl-4-pyridin-2-yl-1H-imidazol-2-yl)benzamide] results in decreased expression of CLIP1 mRNA (PMID 27188386)
- [NOG protein co-treated with trichostatin A co-treated with the compound co-treated with 4-(5-benzo(1,3)dioxol-5-yl-4-pyridin-2-yl-1H-imidazol-2-yl)benzamide] results in decreased expression of CLIP3 mRNA (PMID 27188386)
- [NOG protein co-treated with Valproic Acid co-treated with the compound co-treated with 4-(5-benzo(1,3)dioxol-5-yl-4-pyridin-2-yl-1H-imidazol-2-yl)benzamide] results in decreased expression of CLIP3 mRNA (PMID 27188386)
- [NOG protein co-treated with entinostat co-treated with the compound co-treated with 4-(5-benzo(1,3)dioxol-5-yl-4-pyridin-2-yl-1H-imidazol-2-yl)benzamide] results in decreased expression of CLIP4 mRNA (PMID 27188386)
- [NOG protein co-treated with Phenylmercuric Acetate co-treated with the compound co-treated with 4-(5-benzo(1,3)dioxol-5-yl-4-pyridin-2-yl-1H-imidazol-2-yl)benzamide] results in increased expression of CLIP4 mRNA (PMID 27188386)
- [NOG protein co-treated with Phenylmercuric Acetate co-treated with the compound co-treated with 4-(5-benzo(1,3)dioxol-5-yl-4-pyridin-2-yl-1H-imidazol-2-yl)benzamide] results in decreased expression of CLMN mRNA (PMID 27188386)
- [NOG protein co-treated with p-Chloromercuribenzoic Acid co-treated with the compound co-treated with 4-(5-benzo(1,3)dioxol-5-yl-4-pyridin-2-yl-1H-imidazol-2-yl)benzamide] results in increased expression of CLN3 mRNA (PMID 27188386)
- [NOG protein co-treated with Phenylmercuric Acetate co-treated with the compound co-treated with 4-(5-benzo(1,3)dioxol-5-yl-4-pyridin-2-yl-1H-imidazol-2-yl)benzamide] results in increased expression of CLN3 mRNA (PMID 27188386)
- [NOG protein co-treated with Phenylmercuric Acetate co-treated with the compound co-treated with 4-(5-benzo(1,3)dioxol-5-yl-4-pyridin-2-yl-1H-imidazol-2-yl)benzamide] results in increased expression of CLN5 mRNA (PMID 27188386)
- [NOG protein co-treated with trichostatin A co-treated with the compound co-treated with 4-(5-benzo(1,3)dioxol-5-yl-4-pyridin-2-yl-1H-imidazol-2-yl)benzamide] results in decreased expression of CLN5 mRNA (PMID 27188386)
- [NOG protein co-treated with mercuric bromide co-treated with the compound co-treated with 4-(5-benzo(1,3)dioxol-5-yl-4-pyridin-2-yl-1H-imidazol-2-yl)benzamide] results in increased expression of CLN8 mRNA (PMID 27188386)
- [NOG protein co-treated with Phenylmercuric Acetate co-treated with the compound co-treated with 4-(5-benzo(1,3)dioxol-5-yl-4-pyridin-2-yl-1H-imidazol-2-yl)benzamide] results in increased expression of CLN8 mRNA (PMID 27188386)
- [NOG protein co-treated with entinostat co-treated with the compound co-treated with 4-(5-benzo(1,3)dioxol-5-yl-4-pyridin-2-yl-1H-imidazol-2-yl)benzamide] results in decreased expression of CLP1 mRNA (PMID 27188386)
- [NOG protein co-treated with Panobinostat co-treated with the compound co-treated with 4-(5-benzo(1,3)dioxol-5-yl-4-pyridin-2-yl-1H-imidazol-2-yl)benzamide] results in decreased expression of CLP1 mRNA (PMID 27188386)
- [NOG protein co-treated with Phenylmercuric Acetate co-treated with the compound co-treated with 4-(5-benzo(1,3)dioxol-5-yl-4-pyridin-2-yl-1H-imidazol-2-yl)benzamide] results in decreased expression of CLP1 mRNA (PMID 27188386)
- [NOG protein co-treated with trichostatin A co-treated with the compound co-treated with 4-(5-benzo(1,3)dioxol-5-yl-4-pyridin-2-yl-1H-imidazol-2-yl)benzamide] results in decreased expression of CLP1 mRNA (PMID 27188386)
- [NOG protein co-treated with Valproic Acid co-treated with the compound co-treated with 4-(5-benzo(1,3)dioxol-5-yl-4-pyridin-2-yl-1H-imidazol-2-yl)benzamide] results in decreased expression of CLP1 mRNA (PMID 27188386)
- [NOG protein co-treated with Panobinostat co-treated with the compound co-treated with 4-(5-benzo(1,3)dioxol-5-yl-4-pyridin-2-yl-1H-imidazol-2-yl)benzamide] results in increased expression of CLSTN2 mRNA (PMID 27188386)
- [NOG protein co-treated with Phenylmercuric Acetate co-treated with the compound co-treated with 4-(5-benzo(1,3)dioxol-5-yl-4-pyridin-2-yl-1H-imidazol-2-yl)benzamide] results in increased expression of CLSTN2 mRNA (PMID 27188386)
- [NOG protein co-treated with trichostatin A co-treated with the compound co-treated with 4-(5-benzo(1,3)dioxol-5-yl-4-pyridin-2-yl-1H-imidazol-2-yl)benzamide] results in increased expression of CLSTN2 mRNA (PMID 27188386)
- [NOG protein co-treated with Valproic Acid co-treated with the compound co-treated with 4-(5-benzo(1,3)dioxol-5-yl-4-pyridin-2-yl-1H-imidazol-2-yl)benzamide] results in increased expression of CLSTN2 mRNA (PMID 27188386)
- [NOG protein co-treated with Valproic Acid co-treated with the compound co-treated with 4-(5-benzo(1,3)dioxol-5-yl-4-pyridin-2-yl-1H-imidazol-2-yl)benzamide] results in increased expression of CLTB mRNA (PMID 27188386)
- [NOG protein co-treated with Panobinostat co-treated with the compound co-treated with 4-(5-benzo(1,3)dioxol-5-yl-4-pyridin-2-yl-1H-imidazol-2-yl)benzamide] results in decreased expression of CLTRN mRNA (PMID 27188386)
- [NOG protein co-treated with Phenylmercuric Acetate co-treated with the compound co-treated with 4-(5-benzo(1,3)dioxol-5-yl-4-pyridin-2-yl-1H-imidazol-2-yl)benzamide] results in increased expression of CLTRN mRNA (PMID 27188386)
- [NOG protein co-treated with trichostatin A co-treated with the compound co-treated with 4-(5-benzo(1,3)dioxol-5-yl-4-pyridin-2-yl-1H-imidazol-2-yl)benzamide] results in decreased expression of CLTRN mRNA (PMID 27188386)
- [NOG protein co-treated with Valproic Acid co-treated with the compound co-treated with 4-(5-benzo(1,3)dioxol-5-yl-4-pyridin-2-yl-1H-imidazol-2-yl)benzamide] results in decreased expression of CLTRN mRNA (PMID 27188386)
- [NOG protein co-treated with entinostat co-treated with the compound co-treated with 4-(5-benzo(1,3)dioxol-5-yl-4-pyridin-2-yl-1H-imidazol-2-yl)benzamide] results in increased expression of CLU mRNA (PMID 27188386)
- [NOG protein co-treated with Panobinostat co-treated with the compound co-treated with 4-(5-benzo(1,3)dioxol-5-yl-4-pyridin-2-yl-1H-imidazol-2-yl)benzamide] results in increased expression of CLU mRNA (PMID 27188386)
- [NOG protein co-treated with p-Chloromercuribenzoic Acid co-treated with the compound co-treated with 4-(5-benzo(1,3)dioxol-5-yl-4-pyridin-2-yl-1H-imidazol-2-yl)benzamide] results in increased expression of CLU mRNA (PMID 27188386)
- [NOG protein co-treated with Phenylmercuric Acetate co-treated with the compound co-treated with 4-(5-benzo(1,3)dioxol-5-yl-4-pyridin-2-yl-1H-imidazol-2-yl)benzamide] results in increased expression of CLU mRNA (PMID 27188386)
- [NOG protein co-treated with p-Chloromercuribenzoic Acid co-treated with the compound co-treated with 4-(5-benzo(1,3)dioxol-5-yl-4-pyridin-2-yl-1H-imidazol-2-yl)benzamide] results in decreased expression of CLUAP1 mRNA (PMID 27188386)
- [NOG protein co-treated with Valproic Acid co-treated with the compound co-treated with 4-(5-benzo(1,3)dioxol-5-yl-4-pyridin-2-yl-1H-imidazol-2-yl)benzamide] results in decreased expression of CLVS1 mRNA (PMID 27188386)
- [NOG protein co-treated with Valproic Acid co-treated with the compound co-treated with 4-(5-benzo(1,3)dioxol-5-yl-4-pyridin-2-yl-1H-imidazol-2-yl)benzamide] results in increased expression of CLXN mRNA (PMID 27188386)
- [NOG protein co-treated with Phenylmercuric Acetate co-treated with the compound co-treated with 4-(5-benzo(1,3)dioxol-5-yl-4-pyridin-2-yl-1H-imidazol-2-yl)benzamide] results in decreased expression of CLYBL mRNA (PMID 27188386)
- [NOG protein co-treated with Valproic Acid co-treated with the compound co-treated with 4-(5-benzo(1,3)dioxol-5-yl-4-pyridin-2-yl-1H-imidazol-2-yl)benzamide] results in increased expression of CLYBL mRNA (PMID 27188386)
- [NOG protein co-treated with Vorinostat co-treated with the compound co-treated with 4-(5-benzo(1,3)dioxol-5-yl-4-pyridin-2-yl-1H-imidazol-2-yl)benzamide] results in increased expression of CMTM1 mRNA (PMID 27188386)
- [NOG protein co-treated with Phenylmercuric Acetate co-treated with the compound co-treated with 4-(5-benzo(1,3)dioxol-5-yl-4-pyridin-2-yl-1H-imidazol-2-yl)benzamide] results in decreased expression of CMTM5 mRNA (PMID 27188386)
- [NOG protein co-treated with Valproic Acid co-treated with the compound co-treated with 4-(5-benzo(1,3)dioxol-5-yl-4-pyridin-2-yl-1H-imidazol-2-yl)benzamide] results in decreased expression of CMTM5 mRNA (PMID 27188386)
- [NOG protein co-treated with trichostatin A co-treated with the compound co-treated with 4-(5-benzo(1,3)dioxol-5-yl-4-pyridin-2-yl-1H-imidazol-2-yl)benzamide] results in increased expression of CMTM7 mRNA (PMID 27188386)
- [NOG protein co-treated with Valproic Acid co-treated with the compound co-treated with 4-(5-benzo(1,3)dioxol-5-yl-4-pyridin-2-yl-1H-imidazol-2-yl)benzamide] results in increased expression of CMTM7 mRNA (PMID 27188386)

Compound: dorsomorphin (MeSH C516138)
